EC 3.1.4.3: phospholipase C (BRENDA) (part 2 of 9)
Reaction: a phosphatidylcholine + H2O = 1,2-diacyl-sn-glycerol + phosphocholine

Protein (continued):
- plcA (P9WIB5) (plcA (P9WIB5): mpcA, phospholipase C1; plcA (P9WIB5): mpcB, phospholipase C2); Mycobacterium tuberculosis [Johansen 1996]
- plcN (Q9RGS8); Burkholderia pseudomallei [Korbsrisate 1999]
- plcN (Q9RGS8) (plcN (Q9RGS8): isoform Plc-1; plcN (Q9RGS8): isoform Plc-2); Burkholderia pseudomallei [Korbsrisate 2007]

Reaction and mechanism:
- a phosphatidylcholine + H2O = 1,2-diacyl-sn-glycerol + phosphocholine (mode of action of the plant enzyme family of non-specific phospholipases C, overview); Nicotiana tabacum, Glycine max, Sorghum bicolor, Oryza sativa, Petunia x hybrida, Physcomitrium patens, Vitis vinifera, Populus trichocarpa, Picea sitchensis, Selaginella moellendorffii, Arabidopsis thaliana [Pokotylo 2013]

Natural substrates and products:
- PLCBC also catalyzes the hydrolysis of phosphatidylethanolamine and phosphatidylserine but with lower efficiency; Bacillus cereus [Liao 2010]
- PlcHR2 is a secreted toxin that exhibits phospholipase C and sphingomyelinase activities. It shows hydrolytic activity of PlcHR2 on bilayers of varying lipid compositions, e.g. on giant unilamellar vesicles composed of sphingomyelin, phosphatidylcholine, phosphatidylethanolamine, and cholesterol; Pseudomonas aeruginosa [Ibarguren 2013]
- The sphingomyelinase, but not the phospholipase C activity, is essential for induction of hot-cold hemolysis in human erythrocytes, that contain both phosphatidylcholine and sphingomyelin but also in goat erythrocytes, which lack phosphatidylcholine, however, in horse erythrocytes, with a large proportion of phosphatidylcholine and almost no sphingomyelin, hot-cold hemolysis induced by PlcHR2 is not observed, overview; Pseudomonas aeruginosa [Montes 2008]
- cPC-PLC may contribute to the parasite evasion against the host immune response; Uronema marinum [Seo 2005]
- enzyme activity is necessary for PLC-induced inflammation; Pseudomonas aeruginosa [Meyers 1990]
- enzyme induces cell cycle progression, overexpression of enzyme induces overexpression of cyclin D3; Rattus norvegicus [Faenza 2000]
- enzyme is not haemolytic for human erythrocytes and not involved in multinucleated giant cell formation or induction of apoptotic cell death; Burkholderia pseudomallei [Korbsrisate 2007]
- enzyme is regulated through redox- and calcium-dependent manners in alveolar macrophage; Rattus norvegicus [Liu 2007]
- hemolytic fractions from strain ATCC 19660 cause paralysis, death, dermonecrosis, footpad swelling, and vascular permeability in mice. The toxicity is directly associated with enzymatic activity; Pseudomonas aeruginosa [Berk 1987]
- homoserine lactone-mediated quorum sensing regulates the expression of PA0026, which encodes PlcB. PlcB is required for directed twitching motility up a gradient of certain kinds of phospholipids; Pseudomonas aeruginosa [Barker 2004]
- interaction between PC-PLC and cell division cycle 20 homologue, Cdc20, initiating the degradation of PC-PLC by Cdc20-mediated ubiquitin proteasome pathway; Rattus norvegicus [Chen 2010]
- isoform PC-PLC and reactive oxygen species are involved in chicken blastodisc differentiation to vascular endothelial cells; Gallus gallus [Zhao 2007]
- isoform PC-PLC plays an important role in regulating CD16 receptor membrane expression, the CD16-mediated cytolytic mechanism and CD16-triggered signal transduction; Homo sapiens [Cecchetti 2007]
- isoforms phosphatidylcholine-specific phospholipase C, i.e. PC-PLC, and phosphatidylinositol-specific phospholipase C, i.e. PI-PLC, control apoptosis by jointly regulating Akt phosphorylation, p53 expression, and affecting cell cycle in vascular endothelial cells; Homo sapiens [Liu 2006]
- low isoform PC-PLC activity is required for mesenchymal stem cell neuronal differentiation, and basic fibroblast growth factor is necessary for maintaining the neuronal differentiation state; Rattus norvegicus [Wang 2008]
- mPC-PLC may play a role in the intercellular multiplication of Uronema marinum; Uronema marinum [Seo 2005]
- phospholipase C causes platelet aggregation in a concentration-dependent manner; Pseudomonas aeruginosa [Coutinho 1988]
- phospholipase C plays a role in pathogenesis of infections by Pseudomonas aeruginosa; Pseudomonas aeruginosa [Berka 1981]
- release nucleoside 5'-monophosphate from a variety of nucleotides and nucleotide derivatives; Mus musculus [Sakagami 2005]
- release of nucleoside 5'-monophosphate from a variety of nucleotides and nucleotide derivatives; Homo sapiens [Sakagami 2005]
- the enzyme induces membrane fusion; Listeria monocytogenes, Listeria monocytogenes DP-L1553 [Montes 2004]
- the enzyme is the major virulence factor in the pathogenesis of gas gangrene. Reduction in gangliosides renders cells more susceptible to the membrane f´damage caused by Cp-PLC; Clostridium perfringens [Flores-Diaz 2005]
- the enzyme plays a key role in the pathogenesis of bacterial infection; Mycobacterium avium, Mycobacterium intracellulare, Mycobacterium kansasii, Mycobacterium ulcerans [Gomez 2001]
- the enzyme, when injected intradermally into the skin of sheep, elicits histopathological lesions virtually identical to that seen in naturally occuring fleecerot; Pseudomonas aeruginosa [Chin 1988]
- the release of Ca2+ from the intracellular calcium stores after application of ATP or carbachol is mediated by phospholipase C; Cavia porcellus [Kustov 2006]
- the signaling pathway of human imidazoline receptor antisera-selected protein IRAS in response to I1-imidazoline receptor agonists is coupled with the activation of isoform PC-PLC and its downstream signal transduction molecule ERK; Cricetulus griseus [Li 2006]
- 1,2-diacyl-sn-glycero-3-phosphatide + H2O -> 1,2-diacylglycerol + phosphate; Clostridium perfringens [Takahashi 1981]
- glycan-phosphatidylinositol + H2O -> ?; Trypanosoma brucei, Trypanosoma brucei 427 [Fox 1986]
- lysophosphatidylcholine -> ?; Tetrahymena pyriformis, Tetrahymena pyriformis NT-1 [Arai 1986]
- membrane form variant surface glycoproteins + H2O -> soluble variant surface glycoprotein + sn-1,2-dimyristoylglycerol; Trypanosoma brucei, Trypanosoma brucei 427 [Fox 1986]
- phosphatidylcholine + H2O -> 1,2-diacyl-sn-glycerol + choline phosphate; Clostridium perfringens, Clostridium perfringens 8-6, Arabidopsis thaliana, Arabidopsis thaliana Col-0, Bacillus cereus [Urbina 2011, Kocourkova 2011, Liao 2010]
- phosphatidylcholine + H2O -> 1,2-diacyl-sn-glycerol + phosphorylcholine; Setaria italica, Listeria monocytogenes, Gossypium hirsutum, Paralichthys olivaceus, Arabidopsis thaliana, Acinetobacter baumannii, Acinetobacter baumannii ATCC 19606T, Bacillus cereus [Hu 2015, Huang 2016, Song 2017, Woo 2017, Pejchar 2015, Fiester 2016, Elena 2017]
- phosphatidylcholine + H2O -> 1,2-diacyl-sn-glycerol + phosphorylcholine (preferred substrate); Bacillus cereus [Elena 2016]
- phosphatidylcholine + H2O -> 1,2-diacylglycerol + phosphorylcholine; Tetrahymena pyriformis, Tetrahymena pyriformis NT-1, Bacillus cereus, Clostridium perfringens, Clostridium welchii, Bacillus cereus 7004, Homo sapiens, Legionella pneumophila, Clostridium perfringens PB6K, Pseudomonas chlororaphis subsp. aureofaciens, Pseudomonas chlororaphis subsp. aureofaciens IFO-3521 [Arai 1986, Hanahan 1971, Seishima 1999, Baine 1988, Little 1981, Yamakawa 1977, Sonoki 1975, Zwaal 1974]
- phosphatidylcholine + H2O -> 1,2-sn-diacylglycerol + phosphocholine; Mus musculus, Pseudomonas aeruginosa, Bacillus cereus, Rattus norvegicus, Glycine max, Pseudomonas fluorescens, Sorghum bicolor, Oryza sativa, Petunia x hybrida, Clostridium perfringens, Ureaplasma urealyticum, Physcomitrium patens, Vitis vinifera, Populus trichocarpa, Picea sitchensis, Selaginella moellendorffii, Arabidopsis thaliana [Endo 2014, Ibarguren 2013, Shimanouchi 2013, Shao 2012, Pokotylo 2013, Strielkov 2013]
- phosphatidylcholine + H2O -> 1,2-sn-diacylglycerol + phosphocholine (the enzyme shows cell-associated phosphatidylcholine-specific phospholipase C activity in vivo); Legionella pneumophila, Legionella pneumophila JR32 [Aurass 2013]
- phosphatidylethanolamine + H2O -> 1,2-diacyl-sn-glycerol + phosphoethanolamine; Setaria italica [Hu 2015]
- phosphatidylethanolamine + H2O -> 1,2-sn-diacylglycerol + phosphoethanolamine; Arabidopsis thaliana, Bacillus cereus [Pokotylo 2013, Elena 2016]
- phosphatidylinositol-bisphosphate + H2O -> inositol 1,4,5-trisphosphate + 1,2-diacylglycerol; Homo sapiens, Rattus norvegicus, Mus musculus, Bos taurus [Pawelczyk 1997, Ghosh 1997, Meij 1996, Dupont 1996, Lee 1994, Bahk 1994, Kozasa 1993, Im 1992]
- sphingomyelin + H2O -> ceramide + phosphorylcholine; Listeria monocytogenes, Bacillus cereus [Geoffroy 1991, Little 1981]

Substrates and products:
- PlcHR2 toxin from Pseudomonas aeruginosa is an enzyme with both phospholipase C and sphingomyelinase activities, PlcHR2 hydrolyzes phosphatidylcholine and sphingomyelin at similar rates, but other phospholipids are cleaved at much lower rates, if at all; Pseudomonas aeruginosa [Montes 2008]
- activity measurement with substrate on giant unilamellar lipid vesicles. Enzyme binding to the vesicles appears to be a cooperative process and is irreversible, binding analysis using wild-type enzyme and catalytically inactive enzyme mutant T178A. After the initial cluster of bound enzyme is detected, further binding and catalytic activity follow rapidly. The enzyme preferentially binds the more disordered domains, and, in most cases, the catalytic activity causes the disordering of the other domains, at a further stage of lipid hydrolysis, lipid aggregates are formed and vesicles disintegrate, overview; Pseudomonas aeruginosa [Ibarguren 2011]
- modeling of active site and reaction mechanism, development of two different reaction mechanism models, overview; Bacillus cereus [Liao 2010]
- no activity with phosphatidylinositol; Listeria monocytogenes [Huang 2016]
- no activity with phosphatidylinositol and phosphatidylethanolamine; Uronema marinum [Seo 2005]
- phosphatidylethanolamine, sphingomyelin, phosphatidylinositol and phosphatidylserine are hydrolyzed at less than 1% of the activity with phosphatidylcholine; Pseudomonas sp., Pseudomonas sp. KS3.2 [Sugimori 2006]
- phospholipase C can catalyze the membrane fusion between cell membranes and phospholipid vehicles (liposomes) at pH 4.0-7.5, highest activity at pH 5.0, 37°C. The liposomes are composed of 1,2-dioleoyl-sn-glycero-3-phosphocholine, 1,2-dipalmitoyl-sn-glycero-3-phosphocholine, and cholesterol in a 1:1:1 molar ratio, membrane fusion is dependent of the lipid composition, overview. The enzyme takes a molten-globule state, with a large fluctuation at acidic pH, mechanism of enzyme-induced membrane fusion; Bacillus cereus [Shimanouchi 2013]
- phospholipase C hydrolyzes phosphatidylethanolamine and phosphatidylcholine but not other glycerophospholipids; Pseudoalteromonas sp., Pseudoalteromonas sp. J937 [Mo 2009]
- recombinant NPP6 does not hydrolyze the classical nucleotide phosphodiesterase substrate, p-nitrophenyl thymidine 5'-monophosphate (pNP-TMP) and bis(p-nitrophenyl) phosphate. NPP6 does not act on sphingomyelin (SM); Homo sapiens [Sakagami 2005]
- substrate specificity analysis by molecular docking reveals that the enzyme is also active with phosphatidylethanolamine and phosphatidylinositol, and to a lower level with phosphatidylglycerol, overview; Clostridium perfringens, Clostridium perfringens 8-6 [Urbina 2011]
- the catalytic activity of enyme induces substrate vesicle fusion without relase of vesicular content. The presence of phosphatidylserine in the vesicle composition does not modify significantly enzyme. Induced liposome aggregation, but completely abolishes fusion. Enzyme is inactive on phospholipids that lack choline head groups; Pseudomonas aeruginosa [Montes 2007]
- the enzyme prefers mixed micelle substrates to liposomal substrates. The rate-limiting steps of hydrolysis of mixed micelle 1-palmitoyl-2-oleoyl-sn-glycero-3-phosphocholine and emulsified lysophosphatidylcholine are the bulk step and the surface step, respectively; Streptomyces sp. NA684 [Matsumoto 2015]
- the recombinant enzyme hydrolyzes a broad phospholipid spectrum, including phosphatidylcholine, phosphatidylglycerol, and phosphatidylinositol, broad substrate preference; Legionella pneumophila, Legionella pneumophila JR32 [Aurass 2013]
- 1,2-dibutyryl-sn-glycero-3-phosphocholine + H2O -> 1,2-dibutyryl-sn-glycerol + phosphocholine; Listeria monocytogenes [Huang 2016]
- 1,2-dicaproylphosphatidylcholine + H2O -> 1,2-dicaproylglycerol + phosphorylcholine; Bacillus cereus [Otnaess 1977]
- 1,2-diheptanoyl-sn-glycero-3-phosphocholine + H2O -> 1,2-diheptanoyl-sn-glycerol + phosphocholine; Listeria monocytogenes [Huang 2016]
- 1,2-dihexanoyl-sn-glycero-3-phospho-L-serine + H2O -> 1,2-dihexanoyl-sn-glycerol + phosphorylserine; Bacillus cereus [Martin 2000]
- 1,2-dihexanoyl-sn-glycero-3-phosphocholine + H2O -> 1,2-dihexanoyl-sn-glycerol + phosphocholine; Listeria monocytogenes [Huang 2016]
- 1,2-dihexanoyl-sn-glycero-3-phosphocholine + H2O -> 1,2-dihexanoyl-sn-glycerol + phosphorylcholine; Bacillus cereus [Martin 2000]
- 1,2-dihexanoyl-sn-glycero-3-phosphoethanolamine + H2O -> 1,2-dihexanoyl-sn-glycerol + phosphoethanolamine; Bacillus cereus [Martin 2000]
- 1,2-dihexanoyl-sn-glycero-3-phosphoethanolamine + H2O -> 1,2-dihexanoyl-sn-glycerol + phosphoethanolamine (less efficient substrate); Bacillus cereus [Elena 2017]
- 1,2-dilauroylphosphatidylcholine + H2O -> 1,2-dilaureoylglycerol + phosphorylcholine; Pseudomonas fluorescens [Ivanov 1996]
- 1,2-dimyristoylphosphatidylcholine + H2O -> 1,2-dimyristoylglycerol + phosphorylcholine; Bacillus cereus [Otnaess 1977]
- 1,2-dioleoyl-sn-glycero-3-phospho-(1'-rac-glycerol) + H2O -> 1,2-dioleoyl-sn-glycerol + glycerol 1-phosphate (about 25% activity compared to 1,2-dioleoyl-sn-glycero-3-phosphocholine); Listeria monocytogenes [Huang 2016]
- 1,2-dioleoyl-sn-glycero-3-phospho-L-serine + H2O -> 1,2-dioleoyl-sn-glycerol + phospho-L-serine (60% activity compared to 1,2-dioleoyl-sn-glycero-3-phosphocholine); Listeria monocytogenes [Huang 2016]
- 1,2-dioleoyl-sn-glycero-3-phosphocholine + H2O -> 1,2-dioleoyl-sn-glycerol + phosphocholine (100% activity); Listeria monocytogenes [Huang 2016]
- 1,2-dioleoyl-sn-glycero-3-phosphoethanolamine + H2O -> 1,2-dioleoyl-sn-glycerol + phosphoethanolamine (about 70% activity compared to 1,2-dioleoyl-sn-glycero-3-phosphocholine); Listeria monocytogenes [Huang 2016]
- 1,2-dioleoylphosphatidylcholine + H2O -> 1,2-dioleoylglycerol + phosphorylcholine; Rattus norvegicus [Matsuzawa 1980]
- 1,2-dioleoylphosphatidylethanolamine + H2O -> 1,2-dioleoylglycerol + phosphorylethanolamine; Tetrahymena pyriformis, Tetrahymena pyriformis W [Alam 1993]
- 1,2-dipalmitoylphosphatidylcholine + H2O -> 1,2-dipalmitoylglycerol + phosphorylcholine; Tetrahymena pyriformis, Tetrahymena pyriformis W, Legionella pneumophila, Bacillus cereus, Rattus norvegicus, Uronema marinum [Alam 1993, Baine 1988, Otnaess 1977, Mateos 2006, Seo 2005]
- 1,2-dipalmitoylphosphatidylethanolamine + H2O -> 1,2-dipalmitoylglycerol + phosphorylethanolamine; Bacillus cereus [Otnaess 1977]
- 1-acyl-2-linoleoyl-glycerophosphocholine -> ?; Tetrahymena pyriformis, Tetrahymena pyriformis NT-1 [Arai 1986]
- 1-arachidonoyl-2-lysophosphatidylcholine + H2O -> 1-arachidonoyl-sn-glycerol + phosphorylcholine (best substrate); Homo sapiens [Sakagami 2005]
- 1-arachidoyl-2-lysophosphatidylcholine + H2O -> 1-arachidoyl-sn-glycerol + phosphorylcholine (poor substrate); Homo sapiens [Sakagami 2005]
- 1-lauroyl-lysophosphatidylcholine + H2O -> 1-lauroyl-sn-glycerol + phosphorylcholine (potent substrate); Homo sapiens [Sakagami 2005]
- 1-linoleoyl-lysophosphatidylcholine + H2O -> 1-linoleoyl-sn-glycerol + phosphorylcholine (second best substrate); Homo sapiens [Sakagami 2005]
- 1-myristoyl-lysophosphatidylcholine + H2O -> 1-myristoyl-sn-glycerol + phosphorylcholine (potent substrate); Homo sapiens [Sakagami 2005]
- 1-O-(6-(p-methyl red)-amino-hexanoyl)-2-O-(12-(p-methyl red)-amino-dodecanoyl)-sn-glyceryl-N-(3-(5-BODIPY-pentanoyl)-amino-propyl)-N,Ndimethyl-phosphatidylethanolamine + H2O -> ? (fluorogenic analogue of phosphatidylcholine, direct substrate for real-time measurement of enzyme activity); Bacillus cereus [Rose 2006]
- 1-oleoyl-lysophosphatidylcholine + H2O -> 1-oleoyl-sn-glycerol + phosphorylcholine; Homo sapiens [Sakagami 2005]
- 1-palmitoyl-2-acyl-glycerophosphocholine -> ?; Tetrahymena pyriformis, Tetrahymena pyriformis NT-1 [Arai 1986]
- 1-palmitoyl-2-linoleoyl-glycerophosphocholine -> ?; Tetrahymena pyriformis, Tetrahymena pyriformis NT-1 [Arai 1986]
- 1-palmitoyl-2-oleoyl-sn-glycero-3-phosphocholine + H2O -> 1-palmitoyl-2-oleoyl-sn-glycero-3-phosphate + choline (the enzyme hydrolyzes 98.4% of mixed micelle 1-palmitoyl-2-oleoyl-sn-glycero-3-phosphocholine in 1 h); Streptomyces sp. NA684 [Matsumoto 2015]
- 1-palmitoyl-lysophosphatidylcholine + H2O -> 1-palmitoyl-sn-glycerol + phosphorylcholine; Homo sapiens, Paralichthys olivaceus [Sakagami 2005, Woo 2017]
- 1-palmitoyl-lysophosphatidylcholine + H2O -> monopalmitoylglycerol + phosphorylcholine; Plasmodium falciparum [Hanada 2002]
- 1-stearoyl-lysophosphatidylcholine + H2O -> 1-stearoyl-sn-glycerol + phosphorylcholine (poor substrate); Homo sapiens [Sakagami 2005]
- 4-nitrophenylphosphorylcholine + H2O -> 4-nitrophenol + phosphorylcholine; Bacillus cereus [Jiang 2015, Elena 2016, Elena 2017]
- BODIPY-phosphatidylcholine + H2O -> BODIPY-1,2-diacyl-sn-glycerol + phosphorylcholine; Arabidopsis thaliana [Pejchar 2015]
- cardiolipin + H2O -> phosphatidylglycerophosphate + 1,2-diacylglycerol; Streptomyces hachijoensis, Bacillus cereus [Okawa 1975, Zwaal 1974]
- ceramide aminoethylphosphonate -> N-acylsphingosine + aminoethylphosphonate; Clostridium perfringens [Takahashi 1981]
- ceramide phosphorylethanolamine -> N-acylsphingosine + phosphorylethanolamine; Clostridium perfringens [Takahashi 1981]
- choline plasmalogen + H2O -> ? (substrate of EC 3.1.4.3); Streptomyces sp. NA684 [Matsumoto 2015]
- choline plasmalogen -> ?; Clostridium perfringens [Takahashi 1981]
- diacylglycerylphosphoryl monomethylethanolamine + H2O -> ?; Bacillus cereus, Bacillus cereus 7004 [Hanahan 1971]
- diheptanoylphosphatidylcholine + H2O -> diheptanoylglycerol + phosphorylcholine; Bacillus cereus [Tan 1998]
- dihexanoylphosphatidic acid + H2O -> ?; Bacillus cereus [Tan 1998]
- dihexanoylphosphatidylcholine + H2O -> dihexanoylglycerol + phosphorylcholine; Bacillus cereus [Tan 1998]
- dimyristoylphosphatidylcholine + H2O -> dimyristoylglycerol + phosphorylcholine (substrate in mixed micelles with sodium deoxycholate); Bacillus cereus [Ranganathan 2006]
- egg lysophosphatidylcholine + H2O -> monoacylglycerol + phosphorylcholine (NPP6 is a choline-specific glycerophosphodiester phosphodiesterase. In marked difference to NPP2 (lysoPLD/autotaxin), which equally hydrolyzes lysophosphatidylcholine, 1-oleoyl lysophosphatidylethanolamine, 1-oleoyl lysophosphatidylserine, and porcine liver lysophosphatidylinositol to form lysophosphatidic acid, NPP6 hydrolyzes only lysophosphatidylcholine); Homo sapiens [Sakagami 2005]
- glucosaminylphosphatidylglycerol + H2O -> ?; Bacillus cereus [Zwaal 1974]
- glycan-phosphatidylinositol + H2O <=> ?; Trypanosoma brucei, Trypanosoma brucei 427 [Fox 1986]
- glycerophosphorylcholine + H2O -> glycerol + phosphorylcholine (enzyme hydrolyzes GPC efficiently, measurement of GDE activity); Homo sapiens [Sakagami 2005]
- L-alpha-lysophosphatidylcholine + H2O -> ? (substrate of EC 3.1.4.3); Streptomyces sp. NA684 [Matsumoto 2015]
- lysocholinephospholipid + H2O -> ?; Plasmodium falciparum [Hanada 2002]
- lysoPAF + H2O -> ? (lyso platelet activating factor, partially hydrolyzed); Homo sapiens [Sakagami 2005]
- lysophosphatidylcholine + H2O -> ?; Mus musculus [Sakagami 2005]

References:
[Arai 1986] Arai, H.; Inoue, K.; Nishikawa, K.; Banno, Y.; Nozawa, Y.; Nojima, S. Properties of acid phospholipases in lysosome and extracellular medium of Tetrahymena pyriformis (1986), J. Biochem., 99, 125-133.
[Hanahan 1971] Hanahan, D.J. Phospholipases (1971), The Enzymes, 3rd Ed. (Boyer, P. D. , ed. ), 5, 71-85.
[Seishima 1999] Seishima, M.; Iwasaki-Bessho, Y.; Itoh, Y.; Nozawa, Y.; Amagai, M.; Kitajima, Y. Phosphatidylcholine-specific phospholipase C, but not phospholipase D, is involved in pemphigus IgG-induced signal transduction (1999), Arch. Dermatol. Res., 291, 606-613.
[Tan 1998] Tan, C.A.; Roberts, M.F. Engineering of the nonspecific phospholipase C from Bacillus cereus: Replacement of glutamic acid-4 by alanine results in loss of interfacial catalysis and enhanced phosphomonoesterase activity (1998), Biochemistry, 37, 4275-4279.
[Pawelczyk 1997] Pawelczyk, T.; Matecki, A. Expression, purification and kinetic properties of human recombinant phospholipase C delta 3 (1997), Acta Biochim. Pol., 44, 221-229.
[Ghosh 1997] Ghosh, S.; Pawalczyk, T.; Lowenstein, J.M. Phospholipase C isoforms d1 and d3 from human fibroblasts (1997), Protein Expr. Purif., 9, 262-278.
[Meij 1996] Meij, J.T.A.; Ross, E.T. Purification and characterization of phospholipase C-¯1 mutants expressed in E.coli (1996), Biochem. Biophys. Res. Commun., 225, 705-711.
[Dupont 1996] Dupont, G.; McGuinnes, O.M.; Johnson, M.H.; Berridge, M.J.; Borgese, F. Phospholipase C in mouse oocytes: Characterization of beta and gamma isoforms and their possible involvement in sperm-induced Ca2+ spiking (1996), Biochem. J., 316, 583-591.
[Ivanov 1996] Ivanov, A.; Titibali, R.W.; Kostadinova, S. Characterization of a phospholipase C produced by Pseudomaonas fluorescens (1996), New Microbiol., 19, 113-121.
[Lee 1994] Lee, C.W.; Lee, K.H.; Rhee, S.G. Characterization of phospholipase C isoenzymes in bovine retina: Purification of phospholipase C-beta 4 (1994), Methods Enzymol., 238, 227-237.
[Bahk 1994] Bahk, Y.Y.; Lee, Y.H.; Ryu, S.H.; Suh, P.G. Overexpression and biochemical characterization of phospholipase C-beta 1a and -beta 1b (1994), Mol. Cells, 4, 361-367.
[Alam 1993] Alam, S.; Banno, Y.; Nozawa, Y. Purification and characterization of phospholipase C preferentially hydrolysing phosphatidylcholine in Tetrahymena membranes (1993), J. Eukaryot. Microbiol., 40, 775-781.
[Kozasa 1993] Kozasa, T.; Hepler, J.R.; Smrcka, A.V.; Simon, M.I.; Rhee, S.G.; Sternweis, P.C.; Gilman, A.G. Purification and characterization of recombinant G16alpha from Sf9 cells: Activation of purified phospholipase C isoenzymes by G-protein alpha subunits (1993), Proc. Natl. Acad. Sci. USA, 90, 9176-9180.
[Im 1992] Im, M.J.; Gray, C.; Rim, A.J. Characterization of a phospholipase C activity regulated by the purified Gh in reconstitution systems (1992), J. Biol. Chem., 267, 8887-8894.
[Geoffroy 1991] Geoffroy, C.; Raveveau, J.; Beretti, J.L.; Lecroisey, A.; Vazquez-Boland, J.A.; Alouf, J.E.; Berche, P. Purification and characterization of an extracellular 29-kilodalton phospholipase C from Listeria monocytogenes (1991), Infect. Immun., 59, 2382-2388.
[Baine 1988] Baine, W.B. A phospholipase C fron the Dallas IE strain of Legionella pneumophila serogroup. V. Purification and characterization of conditions for optimal activity with an artificial substrate (1988), J. Gen. Microbiol., 134, 489-498.
[Fox 1986] Fox, J.A.; Duszenko, M.; Ferguson, M.A.J.; Low, M.G.; Cross, G.A.M. Purification and characterization of a novel glycan-phosphatidylinositol-specific phospholipase C from Trypanosoma brucei (1986), J. Biol. Chem., 261, 15767-15771.
[Takahashi 1981] Takahashi, T.; Sugahara, T.; Ohsaka, A. Phospholipase C from Clostridium perfringens (1981), Methods Enzymol., 71, 710-725.
[Little 1981] Little, C. Phospholipase C from Bacillus cereus (1981), Methods Enzymol., 71, 725-730.
[Matsuzawa 1980] Matsuzawa, Y.; Hostetler, K.Y. Properties of phospholipase C isolated from rat liver lysosomes (1980), J. Biol. Chem., 255, 646-652.
[Yamakawa 1977] Yamakawa, Y.; Ohsaka, A. Purification and some properties of phospholipase C (a-toxin) of Clostridium perfringens (1977), J. Biochem., 81, 115-126.
[Otnaess 1977] Otnaess, A.B.; Little, C.; Sletten, K.; Wallin, R.; Johnsen, S.; Flengsrud, R.; Prydz, H. Some characteristics of phospholipase C from Bacillus cereus (1977), Eur. J. Biochem., 79, 459-468.
[Sonoki 1975] Sonoki, S.; Ikezawa, H. Studies on phospholipase C from Pseudomonas aureofaciens. Purification and some properties of phospholipase C (1975), Biochim. Biophys. Acta, 403, 412-424.
[Okawa 1975] Okawa, Y.; Yamaguchi, T. Studies on phospholipases from Streptomyces. Purification and properties of Streptomyces hachijoensis phospholipase C (1975), J. Biochem., 78, 537-545.
[Zwaal 1974] Zwaal, R.F.A.; Roelofsen, B. Phospholipase C (phosphatidylcholine cholinephosphohydrolase, EC 3.1.4.3) from Bacillus cereus (1974), Methods Enzymol., 32, 154-161.
[Martin 2000] Martin, S.F.; Follows, B.C.; Hergenrother, P.J.; Trotter, B.K. The choline binding site of phospholipase C (Bacillus cereus): insights into substrate specificity (2000), Biochemistry, 39, 3410-3415.
[Faenza 2000] Faenza, I.; Matteucci, A.; Manzoli, L.; Billi, A.M.; Aluigi, M.; Peruzzi, D.; Vitale, M.; Castorina, S.; Suh, P.G.; Cocco, L. A role for nuclear phospholipase Cb1 in cell cycle control (2000), J. Biol. Chem., 275, 30520-30524.
[Hanada 2002] Hanada, K.; Palacpac, N.M.Q.; Magistrado, P.A.; Kurokawa, K.; Rai, G.; Sakata, D.; Hara, T.; Horii, T.; Nishijima, M.; Mitamura, T. Plasmodium falciparum phospholipase C hydrolyzing sphingomyelin and lysocholinephospholipids is a possible target for malaria chemotherapy (2002), J. Exp. Med., 195, 23-34.
[Berka 1981] Berka, R.M.; Gray, G.L.; Vasil, M.L. Studies of phospholipase C (heat-labile hemolysin) in Pseudomonas aeruginosa (1981), Infect. Immun., 34, 1071-1074.
[Berk 1987] Berk, R.S.; Brown, D.; Coutinho, I.; Meyers, D. In vivo studies with two phospholipase C fractions from Pseudomonas aeruginosa (1987), Infect. Immun., 55, 1728-1730.
[Meyers 1990] Meyers, D.J.; Berk, R.S. Characterization of phospholipase C from Pseudomonas aeruginosa as a potent inflammatory agent (1990), Infect. Immun., 58, 659-666.
[Johansen 1996] Johansen, K.A.; Gill, R.E.; Vasil, M.L. Biochemical and molecular analysis of phospholipase C and phospholipase D activity in mycobacteria (1996), Infect. Immun., 64, 3259-3266.
[Korbsrisate 1999] Korbsrisate, S.; Suwanasai, N.; Leelaporn, A.; Ezaki, T.; Kawamura, Y.; Sarasombath, S. Cloning and characterization of a nonhemolytic phospholipase C gene from Burkholderia pseudomallei (1999), J. Clin. Microbiol., 37, 3742-3745.
[Gomez 2001] Gomez, A.; Mve-Obiang, A.; Vray, B.; Rudnicka, W.; Shamputa, I.C.; Portaels, F.; Meyers, W.M.; Fonteyne, P.A.; Realini, L. Detection of phospholipase C in nontuberculous mycobacteria and its possible role in hemolytic activity (2001), J. Clin. Microbiol., 39, 1396-1401.
[Chin 1988] Chin, J.C.; Watts, J.E. Biological properties of phospholipase C purified from a fleecerot isolate of Pseudomonas aeruginosa (1988), J. Gen. Microbiol., 134, 2567-2575.
[Barker 2004] Barker, A.P.; Vasil, A.I.; Filloux, A.; Ball, G.; Wilderman, P.J.; Vasil, M.L. A novel extracellular phospholipase C of Pseudomonas aeruginosa is required for phospholipid chemotaxis (2004), Mol. Microbiol., 53, 1089-1098.
[Coutinho 1988] Coutinho, I.R.; Berk, R.S.; Mammen, E. Platelet aggregation by a phospholipase C from Pseudomonas aeruginosa (1988), Thromb. Res., 51, 495-505.
[Sakagami 2005] Sakagami, H.; Aoki, J.; Natori, Y.; Nishikawa, K.; Kakehi, Y.; Arai, H. Biochemical and molecular characterization of a novel choline-specific glycerophosphodiester phosphodiesterase belonging to the nucleotide pyrophosphatase/phosphodiesterase family (2005), J. Biol. Chem., 280, 23084-23093.
[Mateos 2006] Mateos, M.V.; Uranga, R.M.; Salvador, G.A.; Giusto, N.M. Coexistence of phosphatidylcholine-specific phospholipase C and phospholipase D activities in rat cerebral cortex synaptosomes (2006), Lipids, 41, 273-280.
[Montes 2004] Montes, L.R.; Goni, F.M.; Johnston, N.C.; Goldfine, H.; Alonso, A. Membrane fusion induced by the catalytic activity of a phospholipase C/sphingomyelinase from Listeria monocytogenes (2004), Biochemistry, 43, 3688-3695.
[Sugimori 2006] Sugimori, D.; Nakamura, M. Partial purification and some properties of a phospholipase C from Pseudomonas sp. strain KS3.2 (2006), Biosci. Biotechnol. Biochem., 70, 535-537.
[Seo 2005] Seo, J.S.; Kim, M.S.; Lee, S.H.; Kim, K.H.; Lee, H.H.; Jeong, H.D.; Chung, J.K. Uronema marinum: identification and biochemical characterization of phosphatidylcholine-hydrolyzing phospholipase C (2005), Exp. Parasitol., 110, 22-29.
[Flores-Diaz 2005] Flores-Diaz, M.; Alape-Giron, A.; Clark, G.; Catimel, B.; Hirabayashi, Y.; Nice, E.; Gutierrez, J.M.; Titball, R.; Thelestam, M. A Cellular deficiency of gangliosides causes hypersensitivity to Clostridium perfringens phospholipase C (2005), J. Biol. Chem., 280, 26680-26689.
[Liu 2007] Liu, H.; Zhang, H.; Forman, H.J. Silica induces macrophage cytokines through phosphatidylcholine-specific phospholipase C with hydrogen peroxide (2007), Am. J. Respir. Cell Mol. Biol., 36, 594-599.
[Montes 2007] Montes, L.R.; Ibarguren, M.; Goni, F.M.; Stonehouse, M.; Vasil, M.L.; Alonso, A. Leakage-free membrane fusion induced by the hydrolytic activity of PlcHR(2), a novel phospholipase C/sphingomyelinase from Pseudomonas aeruginosa (2007), Biochim. Biophys. Acta, 1768, 2365-2372.
[Ranganathan 2006] Ranganathan, R.; Tcacenco, C.M.; Rosseto, R.; Hajdu, J. Characterization of the kinetics of phospholipase C activity toward mixed micelles of sodium deoxycholate and dimyristoylphosphatidylcholine (2006), Biophys. Chem., 122, 79-89.
[Liu 2006] Liu, X.; Zhao, Q.; Araki, S.; Zhang, S.; Miao, J. Contrasting effects of phosphatidylinositol- and phosphatidylcholine-specific phospholipase C on apoptosis in cultured endothelial cells (2006), Endothelium, 13, 205-211.
[Cecchetti 2007] Cecchetti, S.; Spadaro, F.; Lugini, L.; Podo, F.; Ramoni, C. Functional role of phosphatidylcholine-specific phospholipase C in regulating CD16 membrane expression in natural killer cells (2007), Eur. J. Immunol., 37, 2912-2922.
[Wang 2008] Wang, N.; Sun, C.; Huo, S.; Zhang, Y.; Zhao, J.; Zhang, S.; Miao, J. Cooperation of phosphatidylcholine-specific phospholipase C and basic fibroblast growth factor in the neural differentiation of mesenchymal stem cells in vitro (2008), Int. J. Biochem. Cell Biol., 40, 294-306.
[Zhao 2007] Zhao, J.; Zhao, B.; Wang, W.; Huang, B.; Zhang, S.; Miao, J. Phosphatidylcholine-specific phospholipase C and ROS were involved in chicken blastodisc differentiation to vascular endothelial cells (2007), J. Cell. Biochem., 102, 421-428.
[Li 2006] Li, F.; Wu, N.; Su, R.B.; Zheng, J.Q.; Xu, B.; Lu, X.Q.; Cong, B.; Li, J. Involvement of phosphatidylcholine-selective phospholipase C in activation of mitogen-activated protein kinase pathways in imidazoline receptor antisera-selected protein (2006), J. Cell. Biochem., 98, 1615-1628.
[Korbsrisate 2007] Korbsrisate, S.; Tomaras, A.P.; Damnin, S.; Ckumdee, J.; Srinon, V.; Lengwehasatit, I.; Vasil, M.L.; Suparak, S. Characterization of two distinct phospholipase C enzymes from Burkholderia pseudomallei (2007), Microbiology, 153, 1907-1915.
[Kustov 2006] Kustov, M.V.; Tsvilovskii, V.V.; Zholos, A.V.; Shuba, M.F.; Bolton, T.B. Peculiarities of phospholipase C-dependent release of CA2+ from intracellular stores upon activation of choline and purine receptors in myocytes of the guinea-pig small intestine (2006), Neurophysiology, 38, 1-8.
[Rose 2006] Rose, T.M.; Prestwich, G.D. Synthesis and evaluation of fluorogenic substrates for phospholipase D and phospholipase C (2006), Org. Lett., 8, 2575-2578.
[Montes 2008] Montes, L.-R.; Lopez, D.J.; Sot, J.; Bagatolli, L.A.; Stonehouse, M.J.; Vasil, M.L.; Wu, B.X.; Hannun, Y.A.; Goni, F.M.; Alonso, A. Ceramide-enriched membrane domains in red blood cells and the mechanism of sphingomyelinase-induced hot-cold hemolysis (2008), Biochemistry, 47, 11222-11230.
[Mo 2009] Mo, S.; Kim, J.H.; Cho, K.W. A novel extracellular phospholipase C purified from a marine bacterium, Pseudoalteromonas sp. J937 (2009), Biotechnol. Lett., 31, 89-94.
[Urbina 2011] Urbina, P.; Collado, M.I.; Alonso, A.; Goni, F.M.; Flores-Diaz, M.; Alape-Giron, A.; Ruysschaert, J.M.; Lensink, M.F. Unexpected wide substrate specificity of C. perfringens alpha-toxin phospholipase C (2011), Biochim. Biophys. Acta, 1808, 2618-2627.
[Chen 2010] Chen, Z.; Yu, Y.; Fu, D.; Li, Z.; Niu, X.; Liao, M.; Lu, S. Functional roles of PC-PLC and Cdc20 in the cell cycle, proliferation, and apoptosis (2010), Cell Biochem. Funct., 28, 249-257.
[Kocourkova 2011] Kocourkova, D.; Krckova, Z.; Pejchar, P.; Veselkova, S.; Valentova, O.; Wimalasekera, R.; Scherer, G.F.; Martinec, J. The phosphatidylcholine-hydrolysing phospholipase C NPC4 plays a role in response of Arabidopsis roots to salt stress (2011), J. Exp. Bot., 62, 3753-3763.
[Ibarguren 2011] Ibarguren, M.; Lopez, D.J.; Montes, L.R.; Sot, J.; Vasil, A.I.; Vasil, M.L.; Goni, F.M.; Alonso, A. Imaging the early stages of phospholipase C/sphingomyelinase activity on vesicles containing coexisting ordered-disordered and gel-fluid domains (2011), J. Lipid Res., 52, 635-645.
[Liao 2010] Liao, R.Z.; Yu, J.G.; Himo, F. Reaction mechanism of the trinuclear zinc enzyme phospholipase C: a density functional theory study (2010), J. Phys. Chem. B, 114, 2533-2540.
[Endo 2014] Endo, T.; Yanagawa, Y.; Komatsu, Y. Substance P activates Ca2+-permeable nonselective cation channels through a phosphatidylcholine-specific phospholipase C signaling pathway in nNOS-expressing GABAergic neurons in visual cortex (2014), Cereb. Cortex, 26, 669-682.
[Ibarguren 2013] Ibarguren, M.; Sot, J.; Montes, L.R.; Vasil, A.I.; Vasil, M.L.; Goni, F.M.; Alonso, A. Recruitment of a phospholipase C/sphingomyelinase into non-lamellar lipid droplets during hydrolysis of lipid bilayers (2013), Chem. Phys. Lipids, 166, 12-17.
[Shimanouchi 2013] Shimanouchi, T.; Kawasaki, H.; Fuse, M.; Umakoshi, H.; Kuboi, R. Membrane fusion mediated by phospholipase C under endosomal pH conditions (2013), Colloids Surf. B Biointerfaces, 103, 75-83.
[Shao 2012] Shao, J.; Sun, C.; Su, L.; Zhao, J.; Zhang, S.; Miao, J. Phosphatidylcholine-specific phospholipase C/heat shock protein 70 (Hsp70)/transcription factor B-cell translocation gene 2 signaling in rat bone marrow stromal cell differentiation to cholinergic neuron-like cells (2012), Int. J. Biochem. Cell Biol., 44, 2253-2260.
[Aurass 2013] Aurass, P.; Schlegel, M.; Metwally, O.; Harding, C.R.; Schroeder, G.N.; Frankel, G.; Flieger, A. The Legionella pneumophila Dot/Icm-secreted effector PlcC/CegC1 together with PlcA and PlcB promotes virulence and belongs to a novel zinc metallophospholipase C family present in bacteria and fungi (2013), J. Biol. Chem., 288, 11080-11092.
[Pokotylo 2013] Pokotylo, I.; Pejchar, P.; Potocky, M.; Kocourkova, D.; Krckova, Z.; Ruelland, E.; Kravets, V.; Martinec, J. The plant non-specific phospholipase C gene family. Novel competitors in lipid signalling (2013), Prog. Lipid Res., 52, 62-79.
[Strielkov 2013] Strielkov, I.V.; Kizub, I.V.; Khromov, A.S.; Soloviev, A.I. Evidence for the role of phosphatidylcholine-specific phospholipase C in sustained hypoxic pulmonary vasoconstriction (2013), Vascul. Pharmacol., 58, 292-298.
[Hu 2015] Hu, L.; Xue, F.; Li, W.; Wang, E.; Xu, Z.; Li, L.; Zhou, Y.; Jia, G.; Diao, X.; Ma, Y.; Chen, M. Cloning and functional analysis of nonspecific phospholipase C gene SiNPC4 in foxtail millet (Setaria italic) (2015), Acta Agron. Sinica, 41, 1017-1026 .
[Huang 2016] Huang, Q.; Gershenson, A.; Roberts, M.F. Recombinant broad-range phospholipase C from Listeria monocytogenes exhibits optimal activity at acidic pH (2016), Biochim. Biophys. Acta, 1864, 697-705 .
[Song 2017] Song, J.; Zhou, Y.; Zhang, J.; Zhang, K. Structural, expression and evolutionary analysis of the non-specific phospholipase C gene family in Gossypium hirsutum (2017), BMC Genomics, 18, 979 .
[Woo 2017] Woo, S.J.; Jo, H.I.; Lee, H.H.; Chung, J.K. Molecular characterization and expression analysis of olive flounder (Paralichthys olivaceus) phospholipase C gamma 1 and gamma 2 (2017), Fish Shellfish Immunol., 63, 353-366 .
[Matsumoto 2015] Matsumoto, Y.; Sugimori, D. Substrate recognition mechanism of Streptomyces phospholipase D and enzymatic measurement of plasmalogen (2015), J. Biosci. Bioeng., 120, 372-379 .
[Pejchar 2015] Pejchar, P.; Martinec, J. Aluminum ions alter the function of non-specific phospholipase C through the changes in plasma membrane physical properties (2015), Plant Signal. Behav., 10, e1031938 .
[Fiester 2016] Fiester, S.E.; Arivett, B.A.; Schmidt, R.E.; Beckett, A.C.; Ticak, T.; Carrier, M.V.; Ghosh, R.; Ohneck, E.J.; Metz, M.L.; Sellin Jeffries, M.K.; Actis, L.A. Iron-regulated phospholipase C activity contributes to the cytolytic activity and virulence of Acinetobacter baumannii (2016), PLoS ONE, 11, e0167068 .
[Jiang 2015] Jiang, X.; Chang, M.; Jin, Q.; Wang, X. Application of phospholipase A1 and phospholipase C in the degumming process of different kinds of crude oils (2015), Process Biochem., 50, 432-437 .
[Elena 2016] Elena, C.; Ravasi, P.; Cerminati, S.; Peiru, S.; Castelli, M.; Menzella, H. Pichia pastoris engineering for the production of a modified phospholipase C (2016), Process Biochem., 51, 1935-1944 .
[Elena 2017] Elena, C.; Cerminati, S.; Ravasi, P.; Rasia, R.; Peiru, S.; Menzella, H.; Castelli, M. B. cereus phospholipase C engineering for efficient degumming of vegetable oil (2017), Process Biochem., 54, 67-72 .